Organism: Homo sapiens
Source: HPA subcellular, additional location

Members (42):
1. ADCY2, ADORA1, AHI1, ARL3, CACNA1C, CAMK2N1, CRX, CRYBG3, DDC, ENKD1, FBF1, FHDC1, FZD8, IDO1, IL10RA, LPAR3, MAP1LC3A, MAP2, NEK3, PDE4B, PTCH1, RHOU, ROBO1, RPAP2, SDCCAG8, SNAP23, SNRNP200, SUFU, SYNE2, TAOK1, TGFBR1, TOGARAM1, TRIP11, TUBA1A, TUBA1B, TUBA1C, TUBA3C, TUBA3D, TUBA3E, TUBA4A, UGGT1, VPS37B

Category: Primary cilium